MNXR158077: 3R 3 Hydroxybutanoyl acyl carrier proteinNADP oxidoreductase

Reaction: 3R 3 Hydroxybutanoyl acyl carrier protein + NADP(+) = Acetoacetyl acyl carrier protein + NADPH
Not balanced or not checked.
Compounds:
- 3R 3 Hydroxybutanoyl acyl carrier protein (MNXM1091761; biggM:3hbacp)
- NADP(+) (MNXM5; chebi:58349), C21H25N7O17P3, charge -3, SMILES NC(=O)C1=CC=C[N+]([C@@H]2O[C@H](COP(=O)([O-])OP(=O)([O-])OC[C@H]3O[C@@H](N4C=NC5=C4N=CN=C5N)[C@H](OP(=O)([O-])[O-])[C@@H]3O)[C@@H](O)[C@H]2O)=C1
- Acetoacetyl acyl carrier protein (MNXM1092491; biggM:aaacp)
- NADPH (MNXM738702; chebi:57783), C21H26N7O17P3, charge -4, SMILES NC(=O)C1=CN([C@@H]2O[C@H](COP(=O)([O-])OP(=O)([O-])OC[C@H]3O[C@@H](N4C=NC5=C4N=CN=C5N)[C@H](OP(=O)([O-])[O-])[C@@H]3O)[C@@H](O)[C@H]2O)C=CC1

The same reaction in each source database:
- BiGG HBUR1 (3R 3 Hydroxybutanoyl acyl carrier proteinNADP oxidoreductase): Nicotinamide adenine dinucleotide phosphate + 3R  3 Hydroxybutanoyl acyl carrier protein = H+ + Nicotinamide adenine dinucleotide phosphate - reduced + Acetoacetyl acyl carrier protein
